Reaction: fagopyritol A2 + Galactosides = fagopyritol A3
Not balanced or not checked.
Compounds:
- fagopyritol A2 (MNXM727039; metacycM:CPD-8256), C18H32O16, charge 0, SMILES OC[C@H]1O[C@H](OC[C@H]2O[C@H](O[C@H]3[C@H](O)[C@@H](O)[C@@H](O)[C@H](O)[C@@H]3O)[C@H](O)[C@@H](O)[C@H]2O)[C@H](O)[C@@H](O)[C@H]1O
- Galactosides (MNXM737972; seedM:cpd27138), C6H11O6*, charge 0, SMILES [*]OC1O[C@H](CO)[C@H](O)[C@H](O)[C@H]1O
- fagopyritol A3 (MNXM731780; metacycM:CPD-8258), C24H42O21, charge 0, SMILES OC[C@H]1O[C@H](OC[C@H]2O[C@H](OC[C@H]3O[C@H](O[C@H]4[C@H](O)[C@@H](O)[C@@H](O)[C@H](O)[C@@H]4O)[C@H](O)[C@@H](O)[C@H]3O)[C@H](O)[C@@H](O)[C@H]2O)[C@H](O)[C@@H](O)[C@H]1O

The same reaction in each source database:
- ModelSEED: O-alpha-D-galactopyranosyl-(1->6)-O-alpha-D-galactopyranosyl-(1->3)-1D-chiro-inositol + Galactosides = O-alpha-D-galactopyranosyl-(1->6)-O-alpha-D-galactopyranosyl-(1->6)-O-alpha-D-galactopyranosyl-(1->3)-1D-chiro-inositol

Names: RXN-8440.c

Source identifiers: ModelSEED rxn24926
MetaNetX MNXR177234
